Curated chemical-gene interactions, Comparative Toxicogenomics Database (part 11 of 12)
Organism: Rattus norvegicus

- [[sodium arsenite results in increased abundance of Arsenic] which affects glutathione metabolic process] which results in decreased abundance of the compound, in Brain (PMID 35307918)
- [[sodium arsenite results in increased abundance of Arsenic] which affects glutathione metabolic process] which results in decreased abundance of the compound, in Aorta (PMID 35598369)
- [[sodium arsenite results in increased abundance of arsenite] which affects glutathione metabolic process] which results in increased abundance of the compound, in Neural Stem Cells (PMID 31272005)
- [Sodium Azide affects glutathione metabolic process] which results in decreased abundance of the compound, in Brain (PMID 36249784)
- [[Sodium Azide co-treated with bergenin] affects glutathione metabolic process] which results in decreased abundance of the compound, in Brain (PMID 36249784)
- [[Sodium Azide co-treated with Donepezil] affects glutathione metabolic process] which results in decreased abundance of the compound, in Brain (PMID 36249784)
- [Sodium Benzoate affects glutathione metabolic process] which results in decreased abundance of the compound, in Testis (PMID 32911041)
- [Sodium Benzoate affects glutathione metabolic process] which results in decreased abundance of the compound, in Corpus Striatum (PMID 35187746)
- [Sodium Benzoate affects glutathione metabolic process] which results in decreased abundance of the compound, in Hippocampus (PMID 35187746)
- [Sodium Benzoate affects glutathione metabolic process] which results in decreased abundance of the compound, in Frontal Lobe (PMID 35187746)
- [Sodium Benzoate affects glutathione metabolic process] which results in decreased abundance of the compound, in Cerebellum (PMID 35187746)
- [sodium bisulfide results in increased abundance of Hydrogen Sulfide] inhibits the reaction [[Paraquat affects glutathione metabolic process] which affects the abundance of the compound], in Liver (PMID 32064027)
- [Sodium Fluoride affects glutathione metabolic process] which results in decreased abundance of the compound, in Brain (PMID 35413380)
- [[Sodium Fluoride results in increased abundance of Fluorides] which affects glutathione metabolic process] which results in decreased abundance of the compound, in Brain (PMID 32627286)
- [Sodium Fluoride results in increased glutathione metabolic process] which results in decreased abundance of the compound, in Lung (PMID 29758312)
- [Sodium Glutamate affects glutathione metabolic process] which results in decreased abundance of the compound, in Pancreas (PMID 38084638)
- [Sodium Selenite co-treated with alpha-Tocopherol] inhibits the reaction [[bisphenol A results in increased glutathione metabolic process] which results in decreased abundance of the compound], in Liver (PMID 30057697)
- Sodium Selenite inhibits the reaction [[[lead chloride co-treated with Cadmium Chloride co-treated with Mercuric Chloride co-treated with sodium arsenite] affects glutathione metabolic process] which results in decreased abundance of the compound], in Cerebral Cortex (PMID 36646412)
- Sodium Selenite inhibits the reaction [[[lead chloride co-treated with Cadmium Chloride co-treated with Mercuric Chloride co-treated with sodium arsenite] affects glutathione metabolic process] which results in decreased abundance of the compound], in Cerebellum (PMID 36646412)
- Sodium Selenite inhibits the reaction [[Matrines affects glutathione metabolic process] which results in decreased abundance of the compound], in Heart, Cells, Cultured (PMID 38723914)
- Spironolactone inhibits the reaction [[Letrozole affects glutathione metabolic process] which results in decreased abundance of the compound], in Plasma (PMID 33359182)
- Squalene inhibits the reaction [[potassium bromate affects glutathione metabolic process] which results in decreased abundance of the compound], in Kidney (PMID 33219891)
- STAT1 protein affects the reaction [[Chlorpyrifos affects glutathione metabolic process] which results in decreased abundance of the compound], in Fetus, Mesencephalon, Dopaminergic Neurons, Cell Line, Transformed (PMID 29859868)
- [Streptozocin affects glutathione metabolic process] which results in decreased abundance of the compound, in Retina (PMID 25986969)
- [Streptozocin affects glutathione metabolic process] which results in decreased abundance of the compound, in Liver (PMID 12242689, 21416479, 26286521)
- [Streptozocin affects glutathione metabolic process] which results in decreased abundance of the compound, in Plasma (PMID 23716880, 26286522, 33724628)
- [Streptozocin affects glutathione metabolic process] which results in decreased abundance of the compound, in Erythrocytes (PMID 23716880)
- [Streptozocin affects glutathione metabolic process] which results in decreased abundance of the compound, in Heart (PMID 21416479)
- [Streptozocin affects glutathione metabolic process] which results in decreased abundance of the compound, in Kidney (PMID 21416479, 33639173, 34039237)
- [Streptozocin affects glutathione metabolic process] which results in decreased abundance of the compound, in Pancreas (PMID 29233026, 32710900, 33724628)
- [Streptozocin affects glutathione metabolic process] which results in decreased abundance of the compound, in Serum (PMID 33639173)
- [Streptozocin affects glutathione metabolic process] which results in decreased abundance of the compound, in Hippocampus (PMID 34352274)
- [Streptozocin affects glutathione metabolic process] which results in decreased abundance of the compound, in Skin (PMID 34414639)
- [Streptozocin affects glutathione metabolic process] which results in decreased abundance of the compound, in Testis (PMID 35187753)
- [Streptozocin affects glutathione metabolic process] which results in decreased abundance of the compound, in Brain (PMID 35414346, 37354076)
- [Streptozocin affects glutathione metabolic process] which results in decreased abundance of the compound, in Cerebellum (PMID 37354076)
- [Streptozocin affects glutathione metabolic process] which results in increased abundance of the compound, in Heart (PMID 12242689)
- [[Streptozocin co-treated with Fructose] affects glutathione metabolic process] which results in decreased abundance of the compound, in Plasma (PMID 34656705)
- [[Streptozocin co-treated with Fructose] affects glutathione metabolic process] which results in decreased abundance of the compound, in Hypothalamus (PMID 34656705)
- [[Streptozocin co-treated with Fructose] affects glutathione metabolic process] which results in decreased abundance of the compound, in Pituitary Gland (PMID 34656705)
- [[Streptozocin co-treated with Fructose] affects glutathione metabolic process] which results in decreased abundance of the compound, in Ovary (PMID 34656705)
- [[Streptozocin co-treated with Fructose] results in increased glutathione metabolic process] which results in decreased abundance of the compound, in Kidney (PMID 30551545)
- [[Streptozocin co-treated with Sodium Glutamate] affects glutathione metabolic process] which results in decreased abundance of the compound, in Pancreas (PMID 38084638)
- [Streptozocin results in increased glutathione metabolic process] which results in decreased abundance of the compound, in Kidney (PMID 30582900)
- [Streptozocin results in increased glutathione metabolic process] which results in decreased abundance of the compound, in Liver (PMID 30582900)
- [Streptozocin results in increased glutathione metabolic process] which results in decreased abundance of the compound, in Neocortex (PMID 24752916)
- [Streptozocin results in increased glutathione metabolic process] which results in decreased abundance of the compound, in Cerebellum (PMID 24752916)
- [Streptozocin results in increased glutathione metabolic process] which results in decreased abundance of the compound, in Corpus Striatum (PMID 24752916)
- [Streptozocin results in increased glutathione metabolic process] which results in decreased abundance of the compound, in Hippocampus (PMID 24752916)
- [Streptozocin results in increased glutathione metabolic process] which results in decreased abundance of the compound, in Sciatic Nerve (PMID 24752916)
- [Streptozocin results in increased glutathione metabolic process] which results in decreased abundance of the compound, in Pancreas (PMID 34455488)
- [Streptozocin results in increased glutathione metabolic process] which results in decreased reduction of the compound, in Prostate (PMID 28904557)
- [Strychnine affects glutathione metabolic process] which results in increased abundance of the compound, in Corpus Striatum (PMID 35358606)
- [Strychnine affects glutathione metabolic process] which results in increased abundance of the compound, in Cerebral Cortex (PMID 35358606)
- [[Strychnine co-treated with Phenobarbital] affects glutathione metabolic process] which results in decreased abundance of the compound, in Hippocampus (PMID 35358606)
- Sulfasalazine inhibits the reaction [[Acetic Acid affects glutathione metabolic process] which results in decreased abundance of the compound], in Colon (PMID 29187079)
- Sulfasalazine inhibits the reaction [[Acetic Acid results in increased glutathione metabolic process] which results in decreased abundance of the compound], in Colon (PMID 35595039)
- [sulforaphane affects glutathione metabolic process] which results in increased abundance of the compound, in Heart (PMID 37906532)
- sulforaphane inhibits the reaction [[[sodium arsenite results in increased abundance of Arsenic] which affects glutathione metabolic process] which results in decreased abundance of the compound], in Heart (PMID 37906532)
- Sulfur Dioxide inhibits the reaction [[Trinitrobenzenesulfonic Acid results in increased glutathione metabolic process] which results in decreased abundance of the compound], in Colon (PMID 30503585)
- [Sunitinib affects glutathione metabolic process] which results in decreased abundance of the compound, in Heart (PMID 32131635)
- swertiamarin inhibits the reaction [[Testosterone affects glutathione metabolic process] which results in decreased abundance of the compound], in Prostate (PMID 27866977)
- [syringic acid affects glutathione metabolic process] which results in increased abundance of the compound, in Liver (PMID 34047416)
- syringic acid inhibits the reaction [[Mercuric Chloride affects glutathione metabolic process] which results in decreased abundance of the compound], in Testis (PMID 39096083)
- syringic acid inhibits the reaction [[Propylthiouracil affects glutathione metabolic process] which results in decreased abundance of the compound], in Liver (PMID 34047416)
- syringic acid inhibits the reaction [[Valproic Acid affects glutathione metabolic process] which results in decreased abundance of the compound], in Cerebral Cortex (PMID 37357844)
- syringic acid inhibits the reaction [[Valproic Acid affects glutathione metabolic process] which results in decreased abundance of the compound], in Cerebellum (PMID 37357844)
- syringic acid inhibits the reaction [[Valproic Acid affects glutathione metabolic process] which results in decreased abundance of the compound], in Hippocampus (PMID 37357844)
- Tadalafil inhibits the reaction [[Cisplatin results in increased glutathione metabolic process] which results in decreased abundance of the compound], in Testis (PMID 32621855)
- Tadalafil inhibits the reaction [[Epinephrine affects glutathione metabolic process] which results in decreased abundance of the compound], in Serum (PMID 29233027)
- [Tartrazine affects glutathione metabolic process] which results in decreased abundance of the compound, in Liver (PMID 22317828, 28239801)
- [Tartrazine affects glutathione metabolic process] which results in decreased abundance of the compound, in Blood (PMID 22317828)
- [[Tartrazine co-treated with metanil yellow co-treated with 6-hydroxy-5-((p- sulfophenyl)azo)-2-naphthalenesulfonic acid disodium salt] affects glutathione metabolic process] which results in decreased abundance of the compound, in Liver (PMID 26862277)
- [[Tartrazine co-treated with vanillin] affects glutathione metabolic process] which results in decreased abundance of the compound, in Blood (PMID 22317828)
- [[Tartrazine co-treated with vanillin] affects glutathione metabolic process] which results in decreased abundance of the compound, in Liver (PMID 22317828)
- [Taurine binds to Zinc] inhibits the reaction [[Doxorubicin results in increased glutathione metabolic process] which results in decreased abundance of the compound], in Liver (PMID 26335259)
- [Taurine co-treated with Zinc Acetate] inhibits the reaction [[Doxorubicin results in increased glutathione metabolic process] which results in decreased abundance of the compound], in Liver (PMID 26335259)
- Taurine inhibits the reaction [[Doxorubicin results in increased glutathione metabolic process] which results in decreased abundance of the compound], in Liver (PMID 26335259)
- Taurine inhibits the reaction [[Malathion results in increased glutathione metabolic process] which results in decreased abundance of the compound], in Blood (PMID 28987951)
- Taurine inhibits the reaction [[Malathion results in increased glutathione metabolic process] which results in decreased abundance of the compound], in Liver (PMID 28987951)
- Taurine inhibits the reaction [[Malathion results in increased glutathione metabolic process] which results in decreased abundance of the compound], in Testis (PMID 28987951)
- Taurine inhibits the reaction [[Malathion results in increased glutathione metabolic process] which results in decreased abundance of the compound], in Brain (PMID 28987951)
- Taurine inhibits the reaction [[Malathion results in increased glutathione metabolic process] which results in decreased abundance of the compound], in Kidney (PMID 28987951)
- taxifolin inhibits the reaction [[Acetic Acid affects glutathione metabolic process] which results in decreased abundance of the compound], in Stomach (PMID 33741339)
- taxifolin inhibits the reaction [[Rotenone affects glutathione metabolic process] which results in decreased abundance of the compound], in Corpus Striatum (PMID 35187747)
- [tebuconazole affects glutathione metabolic process] which results in decreased abundance of the compound, in Kidney (PMID 32735800)
- [[teferrol results in increased abundance of Iron] which affects glutathione metabolic process] which results in decreased abundance of the compound, in Brain (PMID 35307918)
- Telmisartan inhibits the reaction [[arsenite affects glutathione metabolic process] which results in decreased abundance of the compound], in Aorta (PMID 34339004)
- tempol inhibits the reaction [[Hydrogen Peroxide co-treated with Enzymes and Coenzymes] promotes the reaction [[Flutamide affects glutathione metabolic process] which results in decreased abundance of the compound]], in Hepatocytes, Cells, Cultured (PMID 25371773)
- [Terbinafine affects glutathione metabolic process] which results in decreased abundance of the compound, in Lens, Crystalline, Cells, Cultured (PMID 34890705)
- [tert-Butylhydroperoxide affects glutathione metabolic process] which results in decreased abundance of the compound, in Jejunum (PMID 34303734)
- [Testosterone affects glutathione metabolic process] which results in decreased abundance of the compound, in Prostate (PMID 27866977)
- [Testosterone Propionate affects glutathione metabolic process] which results in decreased abundance of the compound, in Prostate (PMID 31797688)
- [Testosterone results in increased glutathione metabolic process] which results in decreased abundance of the compound, in Prostate (PMID 32628957)
- tetrahydrocurcumin inhibits the reaction [[Vincristine affects glutathione metabolic process] which results in decreased abundance of the compound], in Sciatic Nerve (PMID 26102012)
- [Thallium affects glutathione metabolic process] which results in decreased abundance of the compound, in PC12 Cells (PMID 28866748)
- [Thallium results in increased glutathione metabolic process] which results in increased oxidation of the compound, in Liver, Mitochondria (PMID 23996974)
- [Theophylline affects glutathione metabolic process] which results in decreased abundance of the compound, in Skull, Osteoblasts, Cells, Cultured (PMID 26851681)
- [thiacloprid affects glutathione metabolic process] which results in decreased abundance of the compound, in Liver (PMID 34564187)
- [thiacloprid affects glutathione metabolic process] which results in decreased abundance of the compound, in Spleen (PMID 34564187)
- [thiacloprid affects glutathione metabolic process] which results in decreased abundance of the compound, in Thymus Gland (PMID 34564187)
- [Thiamethoxam affects glutathione metabolic process] which results in decreased abundance of the compound, in Testis (PMID 34181816)
- [Thiamethoxam results in increased glutathione metabolic process] which results in decreased abundance of the compound, in Heart (PMID 30520268)
- [Thioacetamide affects glutathione metabolic process] which results in decreased abundance of the compound, in Liver (PMID 24812151, 30526075, 32718261)
- [Thioacetamide results in increased glutathione metabolic process] which results in decreased abundance of the compound, in Brain (PMID 30500344, 35961375)
- [Thioacetamide results in increased glutathione metabolic process] which results in decreased abundance of the compound, in Liver (PMID 35961375)
- Thioctic Acid inhibits the reaction [[Acetic Acid results in increased glutathione metabolic process] which results in decreased abundance of the compound], in Colon (PMID 26276312)
- Thioctic Acid inhibits the reaction [[aroclor 1260 affects glutathione metabolic process] which results in decreased abundance of the compound], in Testis (PMID 27581792)
- Thioctic Acid inhibits the reaction [[Carbimazole affects glutathione metabolic process] which results in decreased abundance of the compound], in Epididymis (PMID 38342389)
- Thioctic Acid inhibits the reaction [[methylmercuric chloride affects glutathione metabolic process] which results in decreased abundance of the compound], in Cerebral Cortex (PMID 32061141)
- Thioctic Acid inhibits the reaction [[Mitogens results in increased glutathione metabolic process] which results in decreased abundance of the compound], in Liver (PMID 29760339)
- Thioctic Acid inhibits the reaction [[sodium arsenite affects glutathione metabolic process] which results in decreased abundance of the compound], in Testis (PMID 29214690)
- Thioctic Acid inhibits the reaction [[sodium arsenite affects glutathione metabolic process] which results in decreased abundance of the compound], in Epididymis (PMID 29214690)
- Thioctic Acid inhibits the reaction [[sodium arsenite affects glutathione metabolic process] which results in decreased abundance of the compound], in Hippocampus (PMID 21158692)
- Thioctic Acid inhibits the reaction [[Valproic Acid affects glutathione metabolic process] which results in decreased abundance of the compound], in Brain (PMID 32662911)
- Thioctic Acid promotes the reaction [acetovanillone inhibits the reaction [[Mitogens results in increased glutathione metabolic process] which results in decreased abundance of the compound]], in Liver (PMID 29760339)
- [Thioctic Acid results in increased glutathione metabolic process] which results in decreased abundance of the compound, in Liver (PMID 29760339)
- [Thiophanate affects glutathione metabolic process] which results in decreased abundance of the compound (PMID 28364781)
- Thymol inhibits the reaction [[imidacloprid affects glutathione metabolic process] which results in decreased abundance of the compound], in Testis (PMID 34171690)
- [thymoquinone affects glutathione metabolic process] which results in increased abundance of the compound, in Spleen (PMID 26645134)
- thymoquinone inhibits the reaction [[bisphenol A affects glutathione metabolic process] which results in decreased abundance of the compound], in Liver (PMID 33315269)
- thymoquinone inhibits the reaction [[Cisplatin results in increased glutathione metabolic process] which results in decreased abundance of the compound], in Liver (PMID 33832332)
- thymoquinone inhibits the reaction [[cyhalothrin affects glutathione metabolic process] which results in decreased abundance of the compound], in Spleen (PMID 26645134)
- thymoquinone inhibits the reaction [[Thioacetamide affects glutathione metabolic process] which results in decreased abundance of the compound], in Liver (PMID 38504479)
- Thyroxine inhibits the reaction [[Propylthiouracil affects glutathione metabolic process] which results in decreased abundance of the compound], in Liver (PMID 34047416)
- [TIGAR protein affects glutathione metabolic process] which results in increased abundance of the compound, in Mesencephalon (PMID 33359019)
- [titanium dioxide results in increased glutathione metabolic process] which results in decreased abundance of the compound, in Brain (PMID 26277626, 34874108)
- TLR5 gene mutant form inhibits the reaction [[Ammonium Chloride results in increased glutathione metabolic process] which results in decreased abundance of the compound], in Serum (PMID 30508503)
- [Tolnaftate affects glutathione metabolic process] which results in decreased abundance of the compound, in Lens, Crystalline, Cells, Cultured (PMID 34890705)
- Topiramate inhibits the reaction [[Pentylenetetrazole results in increased glutathione metabolic process] which results in increased abundance of the compound], in Hippocampus (PMID 34266355)
- tranilast inhibits the reaction [[Cisplatin affects glutathione metabolic process] which results in decreased abundance of the compound], in Testis (PMID 34047436)
- trans-sodium crocetinate inhibits the reaction [[Arsenic Trioxide affects glutathione metabolic process] which results in decreased abundance of the compound], in Serum (PMID 32919218)
- [Trazodone affects glutathione metabolic process] which results in decreased abundance of the compound, in Heart (PMID 29774748)
- [Tretinoin results in increased glutathione metabolic process] which results in decreased abundance of the compound, in Plasma (PMID 30267739)
- [tributyltin affects glutathione metabolic process] which results in decreased abundance of the compound, in Cerebral Cortex (PMID 26079211)
- [tributyltin affects glutathione metabolic process] which results in decreased abundance of the compound, in Kidney (PMID 27521499)
- trichostatin A inhibits the reaction [[manganese chloride affects glutathione metabolic process] which results in decreased abundance of the compound], in PC12 Cells (PMID 29054681)
- Trimetazidine inhibits the reaction [[Doxorubicin affects glutathione metabolic process] which results in decreased abundance of the compound], in Heart (PMID 33704910)
- [Trinitrobenzenesulfonic Acid affects glutathione metabolic process] which results in decreased abundance of the compound, in Colon (PMID 33412153, 33522063)
- [Trinitrobenzenesulfonic Acid results in increased glutathione metabolic process] which results in decreased abundance of the compound, in Colon (PMID 30503585)
- Tropisetron inhibits the reaction [[Hydrogen Peroxide affects glutathione metabolic process] which results in decreased abundance of the compound], in PC12 Cells (PMID 26286524)
- TRPV4 protein affects the reaction [[Ketamine affects glutathione metabolic process] which results in decreased abundance of the compound], in Hippocampus, Neurons, Cells, Cultured (PMID 33536391)
- Ubiquinone inhibits the reaction [[Dexamethasone affects glutathione metabolic process] which results in decreased abundance of the compound], in Liver (PMID 35866224)
- undecan-2-one inhibits the reaction [[Particulate Matter results in increased glutathione metabolic process] which results in decreased abundance of the compound], in Myocytes, Cardiac, Cell Line (PMID 35285579)
- [Valproic Acid affects glutathione metabolic process] which results in decreased abundance of the compound, in Brain (PMID 32662911, 34309959)
- [Valproic Acid affects glutathione metabolic process] which results in decreased abundance of the compound, in Lung (PMID 34309930)
- [Valproic Acid affects glutathione metabolic process] which results in decreased abundance of the compound, in Cerebral Cortex (PMID 37357844)
- [Valproic Acid affects glutathione metabolic process] which results in decreased abundance of the compound, in Cerebellum (PMID 37357844)
- [Valproic Acid affects glutathione metabolic process] which results in decreased abundance of the compound, in Hippocampus (PMID 37357844)
- [Valproic Acid affects glutathione metabolic process] which results in decreased abundance of the compound, in Lens, Crystalline (PMID 25504687)
- [Valproic Acid results in increased glutathione metabolic process] which results in decreased abundance of the compound, in Kidney (PMID 29968957)
- Valsartan inhibits the reaction [[Cyclophosphamide results in increased glutathione metabolic process] which results in decreased abundance of the compound], in Testis (PMID 32197949)
- [Vanadium affects glutathione metabolic process] which results in decreased abundance of the compound, in Trachea, Epithelial Cells, Cells, Cultured (PMID 10484457)
- [[Vanadium co-treated with nickel sulfate] affects glutathione metabolic process] which results in decreased abundance of the compound, in Trachea, Epithelial Cells, Cells, Cultured (PMID 10484457)
- [Vancomycin affects glutathione metabolic process] which results in decreased abundance of the compound, in Testis (PMID 39059777)
- [vanillin affects glutathione metabolic process] which results in decreased abundance of the compound, in Blood (PMID 22317828)
- [vanillin affects glutathione metabolic process] which results in decreased abundance of the compound, in Liver (PMID 22317828)
- vanillin inhibits the reaction [[[Fructose co-treated with Streptozocin] results in increased glutathione metabolic process] which results in decreased abundance of the compound], in Testis (PMID 33823243)
- Vardenafil Dihydrochloride inhibits the reaction [[Epinephrine affects glutathione metabolic process] which results in decreased abundance of the compound], in Serum (PMID 29233027)
- [Vehicle Emissions results in increased abundance of Particulate Matter] promotes the reaction [[Fenitrothion affects glutathione metabolic process] which results in decreased abundance of the compound], in Fetus, Kidney (PMID 33393722)
- [[Vehicle Emissions results in increased abundance of Particulate Matter] which affects glutathione metabolic process] which results in decreased abundance of the compound, in Fetus, Kidney (PMID 33393722)
- Verapamil inhibits the reaction [[Diethylhexyl Phthalate results in increased glutathione metabolic process] which results in decreased abundance of the compound], in Hepatocytes, Cell Line (PMID 35460826)
- Verapamil inhibits the reaction [[Thioacetamide affects glutathione metabolic process] which results in decreased abundance of the compound], in Liver (PMID 30526075)
- Vildagliptin inhibits the reaction [[Dietary Fats results in increased glutathione metabolic process] which results in decreased abundance of the compound], in Kidney (PMID 34081941)
- [Vincristine affects glutathione metabolic process] which results in decreased abundance of the compound, in Sciatic Nerve (PMID 26102012, 34939713)
- [Vincristine affects glutathione metabolic process] which results in decreased abundance of the compound, in Liver (PMID 36808657)
- Vincristine inhibits the reaction [[Isoproterenol affects glutathione metabolic process] which results in decreased abundance of the compound], in Myocardium (PMID 24201307)
- Vincristine inhibits the reaction [[Isoproterenol affects glutathione metabolic process] which results in decreased abundance of the compound], in Heart (PMID 25537132)
- vinpocetine inhibits the reaction [[Fluoxetine affects glutathione metabolic process] which results in decreased abundance of the compound], in Liver (PMID 34669537)
- vinpocetine inhibits the reaction [[Rotenone affects glutathione metabolic process] which results in decreased abundance of the compound], in Prefrontal Cortex (PMID 36965781)
- vinpocetine inhibits the reaction [[Rotenone affects glutathione metabolic process] which results in decreased abundance of the compound], in Cerebellum (PMID 36965781)
- vinpocetine inhibits the reaction [[Rotenone affects glutathione metabolic process] which results in decreased abundance of the compound], in Corpus Striatum (PMID 36965781)

Compound: Glutathione (MeSH D005978)
